Relations of Homo sapiens RNU6-945P in Comparative Toxicogenomics Database, through Pathway Commons

RNU6-945P is affected by acrylamide [PMID 32763439].